An enzyme

Reaction
- D-arabinofuranose + NADP+ = D-arabinono-1,4-lactone + NADPH + H+

Reactions in KEGG
- D-Arabinose + NADP+ <=> D-Arabinono-1,4-lactone + NADPH + H+ (R01575)

Substrates
- D-arabinofuranose; NADP+

Products
- D-arabinono-1,4-lactone; NADPH; H+

Pathways
- Ascorbate and aldarate metabolism (map00053)
- Metabolic pathways (map01100)

This enzyme is D-arabinose 1-dehydrogenase (NADP+).
EC 1.1.1.427
Class: Oxidoreductases > Acting on the CH-OH group of donors > With NAD+ or NADP+ as acceptor
Systematic name: D-arabinose:NADP+ 1-oxidoreductase
Also called: AraDH; adh-4 (gene name)

Comment
- The enzyme from the archaeon Saccharolobus solfataricus is tetrameric and contains zinc. L-fucose also is a substrate. In contrast to EC 1.1.1.116 (D-arabinose 1-dehydrogenase (NAD+)) and EC 1.1.1.117 (D-arabinose 1-dehydrogenase [NAD(P)+]), this enzyme is specific for NADP+.

Orthologs
- D-arabinose 1-dehydrogenase (NADP+) (araDH, K19590)

History
- EC 1.1.1.427 created 2022

References
- Brouns SJ et al. Identification of the missing links in prokaryotic pentose oxidation pathways: evidence for enzyme recruitment. J Biol Chem 281:27378-88 (2006) PMID:16849334
- Brouns SJ et al. Crystal structure and biochemical properties of the D-arabinose dehydrogenase from Sulfolobus solfataricus. J Mol Biol 371:1249-60 (2007) PMID:17610898
